Pathway figure: Rheumatoid arthritis associated transcriptional changes on osteoclast differentiation network in the synovium
Paper: Effects of rheumatoid arthritis associated transcriptional changes on osteoclast differentiation network in the synovium. Shilpa Harshan, et al. PeerJ. 2018;6:e5743. PMC6186409, Figure 6

Caption: The blue and red pathway nodes denote the process and the signaling pathways respectively. The white pathway nodes denote the other non-disease pathways. The connection between the pathway nodes represents sharing of at least five upregulated or five downregulated genes by the pair of pathway nodes. The size of the node represents the number of genes present in the pathway. Larger nodes show pathways having more number of genes, and smaller nodes represents pathways with lower number of genes.
